Sequential activation of different pathway networks in ischemia-affected and non-affected myocardium, inducing intrinsic remote conditioning to prevent left ventricular remodeling
Sequential activation of different pathway networks in ischemia-affected and non-affected myocardium, inducing intrinsic remote conditioning to prevent left ventricular remodeling. Noemi Pavo, et al. Sci Rep. 2017;7:43958. PMC5339807, F4

(a) 5 h after r-I/R in the myocardial area subjected to r-I/R. A strong activation of cytokines, their receptors, and downstream signaling molecules of the JAK/STAT and other pathways were found. In particular, strong up regulation of hexokinase 2 (HK2), the hepatocyte growth factor nuclear receptor (MET), interferon regulatory factor 1 (IRF1), alpha-crystallin B chain (CRYAB), and the glucose transporter Glut4 (SLC2A4) resulted, all of which are enhancing either angiogenesis or energy consumption (glucose uptake and glycolysis). Upregulation of peptidases neprilysin (MME) and dipeptidyl peptidase 4 (DPP4), both mediating substance P hydrolysis and inactivation, also indirectly regulates angiogenesis through NO production. (b) 5 h after r-I/R in the non-ischemic area. The genes with differential expression in the non-ischemic area are somewhat similar to those found in the ischemic area. A stronger activation of chemokines (CXCL9) and members of the JAK/STAT pathway (JAK3, STAT1) was detected, but no significant regulation of downstream modulators of angiogenesis and glycolysis. This indicates a weaker effect in the remote area, which is not directly affected by ischemia. (c) 24 h after r-I/R in the myocardial area subjected to r-I/R. At this time point, a strong up regulation of chemokines was encountered, with a less pronounced differential expression of components of the JAK/STAT pathway (upregulation of STAT1, but not STAT3 or JAK3) or of the NF-κB pathway. Downregulation of critical components of the regulation of collagen production was found, and reduced expression of peptidases MME and DPP4, which enhance angiogenesis through derepression of substance P. (d) 24 h after r-I/R in the non-ischemic area. In the non-ischemic area, lower regulatory effects were detected. The alterations in chemokines and the JAK/STAT pathway is similar to the ischemic area at this time point, but no effect on genes that are essential for collagen production or substance P inhibition was present.

Possible Homo sapiens genes, matched automatically to the figure's text: TH, CLU, LEPR, HK2, MME
Possible Mus musculus genes, matched automatically to the figure's text: Th, tm, Clu, Lepr, Lar, Hk2, Ad, Mme
